# SEMA3C
Type: protein
Organism: Homo sapiens
Identifier: Q99985
Protein name: Semaphorin-3C

Targets:
1. SEMA3C up-regulates NRP2 by binding. PMID 16816121
2. SEMA3C up-regulates the activity of PLXNA2 by binding. PMID 19666519